Left side:
- dodecanoyl-CoA [lauroyl-CoA(4−)]: CHEBI:57375; formula C33H54N7O17P3S, charge -4; SMILES CCCCCCCCCCCC(=O)SCCNC(=O)CCNC(=O)[C@H](O)C(C)(C)COP(=O)([O-])OP(=O)([O-])OC[C@H]1O[C@@H](n2cnc3c(N)ncnc32)[C@H](O)[C@@H]1OP(=O)([O-])[O-]
- sn-glycerol 3-phosphate [sn-glycerol 3-phosphate(2−)]: CHEBI:57597; formula C3H7O6P, charge -2; SMILES O=P([O-])([O-])OC[C@H](O)CO
Right side:
- 1-dodecanoyl-sn-glycerol 3-phosphate [1-lauroyl-sn-glycerol 3-phosphate(2−)]: CHEBI:72682; formula C15H29O7P, charge -2; SMILES CCCCCCCCCCCC(=O)OC[C@@H](O)COP(=O)([O-])[O-]
- CoA [coenzyme A(4−)]: CHEBI:57287; formula C21H32N7O16P3S, charge -4; SMILES CC(C)(COP(=O)([O-])OP(=O)([O-])OC[C@H]1O[C@@H](n2cnc3c(N)ncnc32)[C@H](O)[C@@H]1OP(=O)([O-])[O-])[C@@H](O)C(=O)NCCC(=O)NCCS
Reaction SMILES (left to right): CCCCCCCCCCCC(=O)SCCNC(=O)CCNC(=O)[C@H](O)C(C)(C)COP(=O)([O-])OP(=O)([O-])OC[C@H]1O[C@@H](N2C=NC3=C2N=CN=C3N)[C@H](O)[C@@H]1OP(=O)([O-])[O-].O=P([O-])([O-])OC[C@H](O)CO>>CCCCCCCCCCCC(=O)OC[C@@H](O)COP(=O)([O-])[O-].CC(C)(COP(=O)([O-])OP(=O)([O-])OC[C@H]1O[C@@H](N2C=NC3=C2N=CN=C3N)[C@H](O)[C@@H]1OP(=O)([O-])[O-])[C@@H](O)C(=O)NCCC(=O)NCCS
Status: approved, chemically balanced.

Enzymes curated in Swiss-Prot (15 proteins, 9 organisms):
- Homo sapiens (Human): GPAT3, Glycerol-3-phosphate acyltransferase 3 (Q53EU6; physiological direction left-to-right; experimental; PMID:17170135); GPAT4, Glycerol-3-phosphate acyltransferase 4 (Q86UL3; physiological direction left-to-right; experimental; PMID:18238778); GPAM, Glycerol-3-phosphate acyltransferase 1, mitochondrial (Q9HCL2; physiological direction left-to-right; experimental; PMID:18238778)
- Mus musculus (Mouse): Gpam, Glycerol-3-phosphate acyltransferase 1, mitochondrial (Q61586; physiological direction left-to-right; by similarity); Gpat3, Glycerol-3-phosphate acyltransferase 3 (Q8C0N2; physiological direction left-to-right; experimental; PMID:17170135); Gpat4, Glycerol-3-phosphate acyltransferase 4 (Q8K2C8; physiological direction left-to-right; by similarity)
- Bos taurus (Bovine): GPAT4, Glycerol-3-phosphate acyltransferase 4 (A3FPG8; physiological direction left-to-right; by similarity); GPAM, Glycerol-3-phosphate acyltransferase 1, mitochondrial (Q5GJ77; physiological direction left-to-right; by similarity)
- Danio rerio (Zebrafish) (Brachydanio rerio): gpat3, Glycerol-3-phosphate acyltransferase 3 (Q6DG38; physiological direction left-to-right; by similarity)
- Gallus gallus (Chicken): GPAT3, Glycerol-3-phosphate acyltransferase 3 (Q5ZLL8; physiological direction left-to-right; by similarity)
- Pongo abelii (Sumatran orangutan) (Pongo pygmaeus abelii): GPAT4, Glycerol-3-phosphate acyltransferase 4 (Q5R6J7; physiological direction left-to-right; by similarity)
- Rattus norvegicus (Rat): Gpam, Glycerol-3-phosphate acyltransferase 1, mitochondrial (P97564; physiological direction left-to-right; by similarity); Gpat3, Glycerol-3-phosphate acyltransferase 3 (Q4V8J4; physiological direction left-to-right; by similarity)
- Sus scrofa (Pig): GPAM, Glycerol-3-phosphate acyltransferase 1, mitochondrial (F1S5L4; physiological direction left-to-right; by similarity)
- Xenopus laevis (African clawed frog): gpat3, Glycerol-3-phosphate acyltransferase 3 (Q68F37; physiological direction left-to-right; by similarity)

Literature: PMID:17170135, PMID:19318427, PMID:18238778

These participants make up RHEA:35727: dodecanoyl-CoA + sn-glycerol 3-phosphate = 1-dodecanoyl-sn-glycerol 3-phosphate + CoA
Gene Ontology function: GO:0004366 glycerol-3-phosphate O-acyltransferase activity
Specific form of: sn-glycerol 3-phosphate + an acyl-CoA = a 1-acyl-sn-glycero-3-phosphate + CoA (RHEA:15325)
